# KIFC1
Type: protein
Organism: Homo sapiens
Identifier: Q9BW19
Protein name: Kinesin-like protein KIFC1

Targets:
1. KIFC1 up-regulates Cell_migration (phenotype) (indirect). PMID 33361741
2. KIFC1 up-regulates Epithelial-mesenchymal_transition (phenotype) (indirect). PMID 33361741
3. KIFC1 up-regulates Proliferation (phenotype) (indirect). PMID 33361741
4. KIFC1 up-regulates the activity of CENPE by binding. PMID 33361741